microRNA: hsa-miR-652-5p
Species: Homo sapiens
Database: DIANA-TarBase

Experimentally supported targets (12):
MACF1, URB1, MOB1A, KAT14, MTRNR2L10, ZBTB4, MAP1A, TMEM65, ARFGAP2, SYT17, DDX1, GPATCH2L
